Organism: Arabidopsis thaliana

Components:
- BIK1 (Serine/threonine-protein kinase BIK1, UniProt O48814)
- BAK1 (BRASSINOSTEROID INSENSITIVE 1-associated receptor kinase 1, UniProt Q94F62), 1 copy
- FLS2 (LRR receptor-like serine/threonine-protein kinase FLS2, UniProt Q9FL28), 1 copy

EC: 2.7.11.1, 2.7.10.1
Rhea reactions: RHEA:10596, RHEA:46608, RHEA:17989
Evidence: biological system reconstruction evidence based on inference from background scientific knowledge used in manual assertion (ECO:0005547)
References: PMID 24114786, PMID 28302675, PMID 29320478, PMID 17625569, PMID 20018686, PMID 32047048, PMID 40522602

Complex: FLS2-BAK1-BIK1 immune response complex
Complex Portal accession: CPX-26777
Also called: Pattern-recognition receptor complex

Leucine-rich repeat receptor (LRR) kinase that functions as a pattern recognition receptor for a highly conserved N-terminal 22-amino-acid region of bacterial flagellin epitope (flg22), mediating innate immune signalling. Binding of flg22 to FLS2 induces formation of the heterotrimeric complex. Early signaling events in the FLS2-BAK1-BIK1 complex include sequential auto- and trans-phosphorylation within the heterotrimer and mono-ubiquitination of BIK1, which leads to release of BIK1 from the complex and activation of downstream defense responses. These include activation of MAP kinase cascades, reactive oxygen species production, calcium influx, and transcriptional activation of defense genes. The complex formation is regulated by negative modulators such as BIR2 (Q9LSI9), which limits BAK1 association in the resting state and is released upon ligand perception to facilitate signalling. Functions as an upstream regulator of antibacterial defense and contributes to enhanced disease resistance.

Properties: The FLS2 LRR domains 9 to 15 (289-454) are involved in binding flagellin’s flg22 epitope. Flg22 is accommodated along the inner surface of the FLS2 LRR solenoid, with distinct conserved and non-conserved regions recognizing the C- and N-terminal segments of the peptide, respectively, without major conformational rearrangement or ectodomain oligomerization. Immediately after ligand binding, flg22-bound C-terminal FLS2 directly engages BAK1 as a co-receptor, thereby stabilizing the complex and promoting receptor activation.

Gene Ontology: transmembrane receptor protein kinase activity (GO:0019199); plasma membrane signaling receptor complex (GO:0098802); defense response to bacterium (GO:0042742); pattern recognition receptor activity (GO:0038187)